4-coumarate degradation (anaerobic)

9 reactions in ModelSEED biochemistry, ordered through shared intermediates.

1. 4-Coumarate:CoA ligase (AMP-forming) (rxn01182): ATP + CoA + 4-Coumarate <=> PPi + AMP + 4-Coumaroyl-CoA. EC 6.2.1.12; dG'0 -2.8 +/- 0.4 kcal/mol (eQuilibrator)
2. RXN-11244.c (rxn21571): 3-(4-hydroxyphenyl)-3-hydroxy-propanoyl-CoA <=> H2O + 4-Coumaroyl-CoA. EC 4.2.1.17; dG'0 0.6 +/- 0.4 kcal/mol (eQuilibrator)
3. 4-hydroxybenzoyl-CoA reductase (dehydroxylating) (rxn20482): H2O + Benzoyl-CoA + Oxidized-ferredoxins <=> 2 H+ + 4-Hydroxybenzoyl-CoA + Reduced-ferredoxins. EC 1.3.7.9
4. 4-Hydroxybenzoate:CoA ligase (AMP-forming) (rxn00964): ATP + CoA + 4-Hydroxybenzoate <=> PPi + AMP + 4-Hydroxybenzoyl-CoA. EC 6.2.1.27; dG'0 -1.8 +/- 0.4 kcal/mol (eQuilibrator)
5. 3-(4-hydroxyphenyl)-3-hydroxy-propionyl-CoA aldolase (rxn23641): 3-(4-hydroxyphenyl)-3-hydroxy-propanoyl-CoA <=> Acetyl-CoA + p-Hydroxybenzaldehyde. EC 4.1.2.-; dG'0 0.3 +/- 0.3 kcal/mol (eQuilibrator)
6. 4-hydroxybenzaldehyde:NAD+ oxidoreductase (rxn00957): H2O + NAD + p-Hydroxybenzaldehyde => NADH + 2 H+ + 4-Hydroxybenzoate. EC 1.2.1.28, 1.2.1.64; dG'0 -8.4 +/- 0.4 kcal/mol (eQuilibrator)
7. unnamed reaction (rxn42441): H2O + Benzoyl-CoA + Oxidized-2-4Fe-4S-Ferredoxins <=> 2 H+ + 4-Hydroxybenzoyl-CoA + Reduced-2-4Fe-4S-Ferredoxins. EC 1.3.7.9
8. 4-Hydroxybenzaldehyde:NADP+ oxidoreductase (rxn00958): H2O + NADP + p-Hydroxybenzaldehyde => NADPH + 2 H+ + 4-Hydroxybenzoate. EC 1.2.1.7; dG'0 -8.4 +/- 0.4 kcal/mol (eQuilibrator)
9. 4-hydroxybenzaldehyde dehydrogenase (rxn23643): H2O + p-Hydroxybenzaldehyde + NAD-P-OR-NOP <=> 2 H+ + 4-Hydroxybenzoate + NADH-P-OR-NOP. EC 1.2.1.-

Classes: Phenylpropanoid Derivative Degradation; Phenolic Compound Degradation; Secondary Metabolite Degradation; Aromatic Compound Degradation; Degradation/Utilization/Assimilation